Glycolysis in Leishmania braziliensis

Class: Carbohydrate degradation

Sub-pathway: pyruvate from D-glyceraldehyde 3-phosphate
Step 5 of 5: Pyruvate kinase, UniProt Q04668, EC 2.7.1.40
  pyruvate + ATP = phosphoenolpyruvate + ADP + H(+) [RHEA:18157]
  Cofactors: Mg(2+), K(+)
